ZSWIM5 (Homo sapiens): relations recorded in Comparative Toxicogenomics Database
Pathway Commons computed the links between genes from records about chemicals. Many just mean that two genes share a chemical or a treatment in the cited papers.

ZSWIM5 has its expression controlled by ESR2 [PMID 20404318]; NOG [PMID 27188386].
ZSWIM5 is affected by 17beta-estradiol [PMID 20404318]; CGP 52608 [PMID 28238834]; N(alpha)-methyl-L-tryptophan [PMID 31054353]; aflatoxin B1 [PMID 30157460]; benzo[a]pyrene [PMID 27901495]; bisphenol A [PMID 31715268]; butanal [PMID 26079696]; caffeine [PMID 35688186]; cisplatin [PMID 27392435]; cyclosporin A [PMID 25562108]; dorsomorphin [PMID 27188386]; doxorubicin [PMID 29803840]; entinostat [PMID 26272509, 27188386]; melphalan [PMID 22363485]; methylmercury chloride [PMID 28001369]; pentanal [PMID 26079696]; quercetin [PMID 21632981]; rotenone [PMID 29955902]; silicon dioxide [PMID 25895662]; trichostatin A [PMID 24935251]; urethane [PMID 28818685].
ZSWIM5 is in a complex with RORA.